A lipid-related gene of Caenorhabditis elegans (LIPID MAPS Proteome Database).

GO function: hydrolase activity (IEA)
GO process: lipid metabolic process (IEA)
Domains: Alpha/Beta hydrolase fold; Fungal lipase-like domain

The entry described above is CELE_Y49E10.16, Protein Y49E10.16 (Caenorhabditis elegans).